# hsa-let-7d-3p

Organism: Homo sapiens
Source: DIANA-TarBase

Experimentally supported targets (8):
- XPOT (exportin for tRNA)
- METTL14 (methyltransferase 14, N6-adenosine-methyltransferase non-catalytic subunit)
- SHOC2 (SHOC2 leucine rich repeat scaffold protein)
- VEZF1 (vascular endothelial zinc finger 1)
- ZNF107 (zinc finger protein 107)
- EPM2AIP1 (EPM2A interacting protein 1)
- EXOC8 (exocyst complex component 8)
- PARP11 (poly(ADP-ribose) polymerase family member 11)
